eif4g2a (ZFIN:ZDB-GENE-030131-2173)
GO-CAM causal activity model. Organism: Danio rerio.

Annotated activities:
- eif4g2a acts causally upstream of or within mesoderm development [genetic interaction: PMID 17237356]